A lipid-related gene of Homo sapiens (LIPID MAPS Proteome Database).

EC Number: 1.1.-.-
Summary: This gene encodes a member of the short-chain dehydrogenases/reductases (SDR) family. The encoded protein has been identified as a moonlighting protein based on its ability to perform mechanistically distinct functions. This protein demonstrates oxidoreductase activity toward hydroxysteroids and is able to convert 3-alpha-tetrahydroprogesterone to dihydroxyprogesterone and 3-alpha-androstanediol to dihydroxyprogesterone in the cytoplasm, and may additionally function as a transcriptional repressor in the nucleus. Alternative splicing results in multiple transcript variants. [provided by RefSeq, Jan 2014]
Biophysicochemical Properties: Kinetic parameters: KM=9 uM for NADH ; KM=72 uM for NAD ; KM=5 uM for allopregnanolone ; KM=7.5 uM for 3-alpha-androstanediol ; KM=24 uM for androsterone ; KM=12 uM for dihydrotestosterone ;
Function: 3-alpha-hydroxysteroid dehydrogenase that converts 3- alpha-tetrahydroprogesterone (allopregnanolone) to dihydroxyprogesterone and 3-alpha-androstanediol to dihydroxyprogesterone. May play a role in the biosynthesis of retinoic acid from retinaldehyde, but seems to have low activity with retinoids. Can utilize both NADH and NADPH. {ECO
Similarity: Belongs to the short-chain dehydrogenases/reductases (SDR) family.
Subcellular Location: Microsome membrane {ECO
Subunit: Homotetramer.
Tissue Specificity: Highly expressed in trachea and epidermis. Detected at lower levels in spinal cord, bone marrow, brain, tongue, esophagus, heart, colon, testis, placenta, lung, skeletal muscle and lymph node. {ECO
KEGG pathways: Metabolic pathways; Retinol metabolism
Reactome pathways: The canonical retinoid cycle in rods (twilight vision); Visual phototransduction
GO function: alcohol dehydrogenase (NAD) activity (IDA); racemase and epimerase activity (NAS); retinol dehydrogenase activity (IDA); testosterone dehydrogenase (NAD+) activity (IDA)
GO process: 9-cis-retinoic acid biosynthetic process (IDA); androgen metabolic process (IDA); epithelial cell differentiation (NAS); progesterone metabolic process (IDA); retinol metabolic process (NAS)
GO component: integral component of endoplasmic reticulum membrane (IDA)
Domains: Glucose/ribitol dehydrogenase; NAD(P)-binding domain; Short-chain dehydrogenase/reductase SDR

The entry described above is DHRS9, dehydrogenase/reductase (SDR family) member 9 (Homo sapiens).